# Diosmetin 7-O-rutinoside
KEGG compound C10039
Also called: Diosmin

Properties:
* Formula: C28H32O15
* Exact mass: 608.1741
* Mol weight: 608.54

Classification:
* Lipids > PK  Polyketides > PK12 Flavonoids > PK1211 Flavones and Flavonols
* Phytochemical compounds > Flavonoids > Flavonoids > Flavones
* Glycosides > O-glycosides > Flavonoid glycosides > Flavones and flavonols

Comment:
* Same as: D07858

Cross-references:
* CAS: 520-27-4
* PubChem: 12225
* ChEBI: 4631
* LIPIDMAPS: LMPK12110814
* KNApSAcK: C00004362
* J-GLOBAL: J6.600A
